Organism: Homo sapiens

Receptors in cell-cell communication lists:
IL6ST (Interleukin-6 receptor subunit beta): listed by NicheNet v2

Ligand: VSIG10
Protein name: V-set and immunoglobulin domain-containing protein 10